Pathway figure: Identification of viral-mediated pathogenic mechanisms in neurodegenerative diseases using network-based approaches
Paper: Identification of viral-mediated pathogenic mechanisms in neurodegenerative diseases using network-based approaches. Anna Onisiforou, et al. Brief Bioinform. 2021 Nov;22(6):bbab141. PMC8574625, F13

Caption: Schematic visualization of the complementary network for the 12 KEGG pathways, which are indicated in circular nodes, and the 7 complementary nodes shown in diamond shape. The orange nodes represent nodes that are also part of the four common ND pathways and purple nodes are hub–bottleneck nodes that act as a bridge of communication between nodes/pathways in the MS disease KEGG pathways network. The green nodes are complementary nodes, which are not MS disease-related pathway terms (MS unique, MS shared or NDs common).
